PSMB5: pathway-derived functional interactions
Reactome functional interaction network. Organism: Homo sapiens.

- PSMB5 acts on [catalysis] AMER1, ANAPC1, ANAPC10, ANAPC11, ANAPC15, ANAPC16, ANAPC2, ANAPC4, ANAPC5, ANAPC7, APC, APOBEC3G, AURKA, AURKB, AXIN1, AXIN2, BIRC2, BIRC3, BTRC, BUB1B, BUB3, CCDC22, CCND1, CCNE1, CCNE2, CD4, CD40, CD40LG, CDC16, CDC20, CDC23, CDC25A, CDC26, CDC27, CDC6, CDK1, CDK2, CDKN1A, CDKN1B, CFTR, CKS1B, COMMD1, COP1, CRY1, CRY2, CSNK1A1, CTNNB1, CUL1, CUL2, CUL3, CUL5, DVL1, DVL2, DVL3, EGLN1, EGLN3, ELOB, ELOC, EPAS1, FBXL7, FBXO5, FZR1, GLI1, GLI2, GLI3, GMNN, GSK3B, GTSE1, HECW1, HIF1A, HIF3A, HIVEP3, HNRNPD, ITCH, KLHL12, LIMD1, LTA, LTB, LTBR, MAD2L1, MAP3K14, MAPK6, NF1, NFE2L2, NFKB1, NFKB2, NFKBIA, NFKBIB, NFKBIE, NOTCH4, NUMB, OAZ1, OAZ2, OAZ3, ODC1, ORC1, PAK2, PER1, PER2, PLK1, PRICKLE1, PTEN, PTTG1, RB1, RBX1, REL, RELA, RELB, RNF146, ROBO3, RPS27A, RUNX2, RUNX3, SHH, SKP1, SKP2, SMURF2, SPOP, SPRED1, SUFU, TNF, TNFRSF11A, TNFRSF12A, TNFRSF13C, TNFRSF1B, TNFSF11, TNFSF12, TNFSF13B, TNFSF14, TNKS, TNKS2, TP53, TP73, TRAF2, TRAF3, UBA52, UBB, UBC, UBE2C, UBE2D1, UBE2E1, UBE2S, UBXN7, VHL, WWP1, ZSWIM8.
- PSMB5 is functionally linked, without direction, to [same complex, shared input] ADRM1, NEDD8, NUB1, POMP, PSMA1, PSMA2, PSMA3, PSMA4, PSMA5, PSMA6, PSMA7, PSMA8, PSMB1, PSMB2, PSMB3, PSMB4, PSMB6, PSMB7, PSMC1, PSMC2, PSMC3, PSMC4, PSMC5, PSMC6, PSMD1, PSMD11, PSMD12, PSMD13, PSMD14, PSMD2, PSMD3, PSMD6, PSMD7, PSMD8, PSME1, PSME2, PSME3, PSME4, PSMF1, PSMG1, PSMG2, RIPPLY2, SEM1, TBX6, UBD, UCHL5, USP14.
- PSMB5 is functionally linked, without direction, to [shared input] PAAF1, PSMD10, PSMD4, PSMD5, PSMG3, PSMG4.